RPS2P11 (Homo sapiens): relations recorded in Comparative Toxicogenomics Database

RPS2P11 is affected by chloropicrin [PMID 26352163].